Reaction: O2 + o-Dianisidine <-> 2 H2O + Oxidized o-dianisidine (SABIO-RK)

Bacillus licheniformis: laccase (EC 1.10.3.2).
  o-Dianisidine + O2 => H2O + Oxidized o-dianisidine; cofactor Cu2+
Trametes polyzona: laccase (EC 1.10.3.2). Source: Substrate specificity of a new laccase from Trametes polyzona WRF03 (PMID 33537494).
  O2 + o-Dianisidine => Oxidized o-dianisidine + H2O; rate law Michaelis-Menten; pH 4.5, 30 °C; kcat/Km(o-Dianisidine) 47.54 M^-1 s^-1, kcat 4244 s^-1, Km(o-Dianisidine) 8.926e-05 M, Vmax 6.43e-05 mol/s